Regulon: ArgR regulon
Organism: Shewanella putrefaciens CN-32
Source: RegPrecise 3
Regulator type: Transcription factor
Regulation mode: repressor (activator)
Size: 40 genes in 21 operons
Method: comparative genomics reconstruction; positions are relative to the first gene's start codon
Biological process: Arginine degradation; Arginine biosynthesis
Effector: Arginine
Regulator family: ArgR
Regulator locus tag: Sputcn32_3220
Regulog: ArgR - Shewanellaceae

Regulated operons:
Operon astC-astA-astD-SO0620
  Sites: ATTGTGTAGTTATTCATA at -307 (score 4.1); TCTGACTAAATATGCTAC at -247 (score 4)
  astC (Sputcn32_0645): Acetylornithine aminotransferase (EC 2.6.1.11) / N-succinyl-L,L-diaminopimelate aminotransferase (EC 2.6.1.17) / Succinylornithine transaminase (EC 2.6.1.81)
  astA (Sputcn32_0646): Arginine N-succinyltransferase (EC 2.3.1.109)
  astD (Sputcn32_0647): Succinylglutamic semialdehyde dehydrogenase (EC 1.2.1.71)
  SO0620 (Sputcn32_0648): Conserved hypothetical protein
Operon astB
  Sites: AGTCACTTTTTAATCAAA at -225 (score 4); TATGCATTTATCGTCAAA at -131 (score 4.2)
  astB (Sputcn32_2251): Succinylarginine dihydrolase (EC 3.5.3.23)
Operon aprE
  Site: ATTGAATTTTTATTCACA at -156 (score 5.6)
  aprE (Sputcn32_2477): Alkaline serine protease
Operon argA
  Sites: AGTGAGAATAAATTCTTT at -117 (score 3.9); TGTGAATTAAAATGCAAT at -96 (score 5.5)
  argA (Sputcn32_0465): N-acetylglutamate synthase (EC 2.3.1.1)
Operon argB-argF-argG-argH
  Site: AATGCATAAAGATTCATT at -60 (score 4.9)
  argB (Sputcn32_3716): Acetylglutamate kinase (EC 2.7.2.8)
  argF (Sputcn32_3715): Ornithine carbamoyltransferase (EC 2.1.3.3)
  argG (Sputcn32_3714): Argininosuccinate synthase (EC 6.3.4.5)
  argH (Sputcn32_3713): Argininosuccinate lyase (EC 4.3.2.1)
Operon recN
  Sites: ACTGTATATAAAATCAGT at -71 (score 4.6); ACTGTTTATCAATACAGT at -49 (score 3.7)
  recN (Sputcn32_2771): DNA repair protein RecN
Operon mcp(Arg)
  Site: GATGAATTTATATGCATT at -332 (score 5.3)
  mcp(Arg) (Sputcn32_0380): Methyl-accepting chemotaxis protein
Operon SO3392
  Sites: TTTGAACAAACATTCAAA at -84 (score 4.5); CTTGAATGTTCATTCAAA at -60 (score 4.7); CTTGAATGCACATTCAAG at -33 (score 4)
  SO3392 (Sputcn32_2720): NADH-dependent flavin oxidoreductase, Oye family
Operon potF-potG-potH-potI
  Site: TATGATTGATAATGCAAT at -230 (score 4.6)
  potF (Sputcn32_1094): Putrescine ABC transporter, substrate-binding protein (TC 3.A.1.11.2)
  potG (Sputcn32_1095): Putrescine ABC transporter, ATP-binding protein (TC 3.A.1.11.2)
  potH (Sputcn32_1096): Putrescine ABC transporter, permease protein 1 (TC 3.A.1.11.2)
  potI (Sputcn32_1097): Putrescine ABC transporter, permease protein 2 (TC 3.A.1.11.2)
Operon ggt2
  Site: AATGAAAATAAATTCAGG at -25 (score 4.7)
  ggt2 (Sputcn32_1667): Gamma-glutamyltranspeptidase (EC 2.3.2.2)
Operon speF-potE-SO0312
  Site: TATGCATAACAATTCAAA at -754 (score 4.9)
  speF (Sputcn32_3679): Ornithine decarboxylase (EC 4.1.1.17)
  potE (Sputcn32_3680): Putrescine/proton symporter, putrescine/ornithine antiporter PotE
  SO0312 (Sputcn32_3681): Predicted outer membrane porin
Operon SO4732
  Site: GATGCATTTAAATTCACA at -112 (score 5.3)
  SO4732 (Sputcn32_3915): Conserved hypothetical protein
Operon ilvG-ilvM-ilvD-ilvA
  Site: CGTGATTATTAAATCACA at -214 (score 4.2)
  ilvG (Sputcn32_3614): Acetolactate synthase large subunit (EC 2.2.1.6)
  ilvM (Sputcn32_3613): Acetolactate synthase small subunit (EC 2.2.1.6)
  ilvD (Sputcn32_3612): Dihydroxy-acid dehydratase (EC 4.2.1.9)
  ilvA (Sputcn32_3611): Threonine dehydratase biosynthetic (EC 4.3.1.19)
Operon argC
  Sites: TATGAAAATAAATTAAAA at -192 (score 4.2); AGTGAATAAAATAACAAC at -57 (score 3.8)
  argC (Sputcn32_3717): N-acetyl-gamma-glutamyl-phosphate reductase (EC 1.2.1.38)
Operon gltB-gltD
  Sites: GAAGAATAAAAATTCACT at -358 (score 4.7); TTTGCAATAAAAATCACT at -312 (score 4.3)
  gltB (Sputcn32_1136): Glutamate synthase [NADPH] large chain (EC 1.4.1.13)
  gltD (Sputcn32_1135): Glutamate synthase [NADPH] small chain (EC 1.4.1.13)
Operon argW
  Site: GTTGAATGAAAATGCACC at -124 (score 4.9)
  argW (Sputcn32_2808): Predicted arginine uptake transporter, COG3314 family
Operon omp(Arg)
  Site: TGTGCATAAAAATTACAT at -478 (score 4)
  omp(Arg) (Sputcn32_1940): TonB-dependent receptor
Operon oadG-oadA-oadB
  Sites: TATCCTTATAAATTCACT at -265 (score 4.3); TGTGAATATTTAGTCTTT at -154 (score 4.3); TGTGATTTTATATGCTGC at -133 (score 4)
  oadG (Sputcn32_1029): Oxaloacetate decarboxylase gamma chain (EC 4.1.1.3)
  oadA (Sputcn32_1030): Oxaloacetate decarboxylase, alpha chain (EC 4.1.1.3)
  oadB (Sputcn32_1031): Oxaloacetate decarboxylase, beta chain (EC 4.1.1.3)
Operon argR
  Site: AGTGAATTTTTATTCAAC at -96 (score 5.5)
  argR (Sputcn32_3220): Arginine metabolism transcriptional regulator ArgR
Operon SO2753
  Sites: AATGCATTTGCAATCAAC at -444 (score 4.1); AATAACTTATCAATCAGT at -193 (score 3.6); AGTGCATAAAAATACATT at -172 (score 5)
  SO2753 (Sputcn32_1602): Prolyl endopeptidase (EC 3.4.21.26)
Operon artI-artQ-artM
  Sites: AATGAATTTATAGTCACA at -106 (score 5.1); AAAGCATAATTATTGACA at -85 (score 4)
  artI (Sputcn32_3027): Arginine ABC transporter, substrate-binding protein
  artQ (Sputcn32_3028): Arginine ABC transporter, permease protein
  artM (Sputcn32_3029): Arginine ABC transporter, ATP-binding protein
